RHEA:24620: octanol dehydrogenase

Enzyme classification: EC 1.1.1.73, octanol dehydrogenase
Equation: octan-1-ol + NAD(+) = octanal + NADH + H(+)
Left side:
- octan-1-ol: CHEBI:16188; formula C8H18O, charge 0; SMILES CCCCCCCCO
- NAD(+) [NAD(1−)]: CHEBI:57540; formula C21H26N7O14P2, charge -1; SMILES NC(=O)c1ccc[n+]([C@@H]2O[C@H](COP(=O)([O-])OP(=O)([O-])OC[C@H]3O[C@@H](n4cnc5c(N)ncnc54)[C@H](O)[C@@H]3O)[C@@H](O)[C@H]2O)c1
Right side:
- octanal: CHEBI:17935; formula C8H16O, charge 0; SMILES CCCCCCCC=O
- NADH [NADH(2−)]: CHEBI:57945; formula C21H27N7O14P2, charge -2; SMILES NC(=O)C1=CN([C@@H]2O[C@H](COP(=O)([O-])OP(=O)([O-])OC[C@H]3O[C@@H](n4cnc5c(N)ncnc54)[C@H](O)[C@@H]3O)[C@@H](O)[C@H]2O)C=CC1
- H(+) [hydron]: CHEBI:15378; formula H, charge 1; SMILES [H+]
Reaction SMILES (left to right): CCCCCCCCO.NC(=O)C1=CC=C[N+]([C@@H]2O[C@H](COP(=O)([O-])OP(=O)([O-])OC[C@H]3O[C@@H](N4C=NC5=C4N=CN=C5N)[C@H](O)[C@@H]3O)[C@@H](O)[C@H]2O)=C1>>[H]C(=O)CCCCCCC.NC(=O)C1=CN([C@@H]2O[C@H](COP(=O)([O-])OP(=O)([O-])OC[C@H]3O[C@@H](N4C=NC5=C4N=CN=C5N)[C@H](O)[C@@H]3O)[C@@H](O)[C@H]2O)C=CC1.[H+]
Status: approved, chemically balanced.
Gene Ontology function: GO:0004552 octanol dehydrogenase (NAD+) activity
Cross-references: MetaCyc OCTANOL-DEHYDROGENASE-RXN; KEGG R02878
Specific form of: a primary alcohol + NAD(+) = an aldehyde + NADH + H(+) (RHEA:10736)

Enzymes curated in Swiss-Prot (5 proteins, 5 organisms):
- Drosophila melanogaster (Fruit fly): Fdh, Alcohol dehydrogenase class-3 (P46415; experimental; PMID:8197167)
- Homo sapiens (Human): ADH1B, Alcohol dehydrogenase 1B (P00325; physiological direction left-to-right; experimental; PMID:3676282)
- Saccharomyces cerevisiae (strain ATCC 204508 / S288c) (Baker's yeast): ADH1, Alcohol dehydrogenase 1 (P00330; physiological direction left-to-right; experimental; PMID:8463307)
- Pan troglodytes (Chimpanzee): ADH1B, Alcohol dehydrogenase 1B (Q5R1W2; physiological direction left-to-right; by similarity)
- Papio hamadryas (Hamadryas baboon): ADH1B, Alcohol dehydrogenase 1B (P14139; physiological direction left-to-right; by similarity)

Literature: PMID:4308448
